SynGO synapse annotation of Nrn1
GO-CAM causal activity model. Organism: Mus musculus.
Rationale: Neuritin is a small extracellular protein anchored to the cell surface via a glycosyl-phosphoinositide anchor (GPI). Fig. 1: Neuritin significantly increased the frequency of mEPSCs in a concentration- and time-dependent manner." Incubation of mPFC slices with neuritin increased the mEPSC frequency in pyramidal neurons in mPFC layers II/III from cortical slices. No significant effect on mEPSC amplitude was observed. Glutamate concentrations in the ACSF assayed by HPLC, were elevated by neuritin. Fig. 2-3: "Neuritin Increased mEPSC Frequency and Glutamate Release in Pyramidal Neurons Through Activation of IR-Mediated ERK1/2 Pathway." Inhibition of the insulin receptor (IR) with HNMPA (Fig. 2A-B) or MERK/ERK signaling (U0126, Fig. 3B-C) attenuated the effect of neuritin on mEPSC frequency and glutamate release, where as insulin mimicked the effects of neuritin (Fig. 2C-D). Western blot analysis of mPFC slices showed neuritin increased p-ERK1 and p-ERK2 levels (Fig. 3A). Fig. 4-5: "Neuritin Increased Synaptic Transmission in Pyramidal Neurons in the mPFC via T-Type Calcium Channels" Treatment of mPFC slices with the T-type VGCC blockers (NiCl2, 100 μM or mibefradil, 10 μM) reduced the effects of neuritin. Nifedipine (L-type VGCCs) had no effect on the action of neuritin. T-type VGCC current (IT-type VGCC) was significantly increased in pyramidal neurons following neuritin treatment (Fig. 5B). Neuritin-induced potentiation was blocked by IR- or MEK/ERK inhibition. "Neuritin Increased T-Type VGCC Activity by Promoting CaV3.3 Surface Expression" neuritin selectively increased the synaptic membrane expression of CaV3.3 (Fig. 6B-C). This effect was block upon inhibition of the IR or MEK/ERK signaling. Treatment with brefeldin A showed neuritin increased glutamate release by promoting T-type VGCC trafficking to the membrane (Fig. 8). Fig. 9: "AAV9-Mediated Neuritin Knockdown Reduces Synaptic Transmission in mPFC Pyramidal Neurons" Knockdown of neuritin decreased mEPSC frequency and reduced IT-type VGCC amplitudes compared to control neurons. "These results indicate that neuritin is necessary for maintaining synaptic transmission under physiological conditions and that a Ca2+-dependent mechanism is involved.". Experimental description: From "Materials and Methods" Female C57BL/6 mice (3-4 weeks old) were purchased from Slac Laboratory Animal Company (SLC Co, Ltd.)... Acute-Slice Preparation: Adult mice were deeply anesthetized...Coronal slices of the prefrontal cortex... Short hairpin (Sh)RNA targeting the mouse NRN1 gene and non-targeting control shRNA (shNC) sequences were designed and synthesized by Vigene Biosciences. Four sequences targeting NRN1-i.e., 5'-GCAAGTGTGATGCAGTCTTTAATCCAAGAGATT AAAGACTGCATCACACTTGTTTTTT-3', 5'-GCTGTTACACATACA GTAATATTCAAGAGATATTACTGTATGTGTAACAGCTTTTTT-3', 5'-GCAACATC CAAGGCAGCTTATTTCAAGAGAATAAGCTGCCTT GGATGTTGTTTTTT-3', and 5'-GCACATACAGTAATACCTGAATTT CAAGAGAATTCAGGTATTACTGTATGTGTTTTTT-3'-were constructed in one vector, and adeno-associated virus (AAV) serotype 9 (AAV9) (3.5 × 1011 particles per hemisphere).... Recombinant human neuritin was purchased from PeproTech. Insulin, U0126, nifedipine, NiCl2, mibefradil, cycloheximide, and actinomycin-D were purchased from Sigma. TTX and TTA-P2 were purchased....
Gene products: Nrn1

Annotated activities:
1. activity of Nrn1 [RNAi, cell fractionation, cell-based assay, confocal microscopy, immunodetection assay, patch-clamp recording, pharmacological assay, qualitative western immunoblotting: PMID 28475719]
   part of: presynaptic modulation of chemical synaptic transmission (occurs in glutamatergic synapse (part of cerebral cortex)) [PMID 28475719]